Possible Homo sapiens genes, matched automatically to the figure's text: TNF, LTA, STRAP, NES, APP, CA1
Possible Mus musculus genes, matched automatically to the figure's text: Tnf, Pat, Lta, Strap, Nes, Sta, App

Caption: Enrichment Kyoto Encyclopedia of Genes and Genomes (KEGG) analysis of differentially expressed genes (DEGs) engaged in the (A) TNF signaling pathway, (B) NF-κB signaling pathway. Red and green rectangles present upregulated and downregulated genes, respectively. Logarithmic fold change (logFC; red-green scale) values describe gene expression values.
Paper: Transcriptomic Profiling of Femoral Veins in Deep Vein Thrombosis in a Porcine Model. Leszek Gromadziński, et al. Cells. 2021 Jul;10(7):1576. PMC8304794, F5
Pathway figure: Transcriptomic Profiling of Femoral Veins in Deep Vein Thrombosis in a Porcine Model
